# (3R,6Z,9Z,12Z,15Z,18Z)-3-Hydroxytetracosapentaenoyl-CoA
KEGG compound C16388
Also called: (6Z,9Z,12Z,15Z,18Z)-3-Hydroxytetracosa-6,9,12,15,18-pentaenoyl-CoA

[Properties]
* Formula: C45H72N7O18P3S
* Exact mass: 1123.3867
* Mol weight: 1124.08

[Reactions]
* (3R,6Z,9Z,12Z,15Z,18Z)-3-Hydroxytetracosapentaenoyl-CoA <=> (2E,6Z,9Z,12Z,15Z,18Z)-Tetracosahexaenoyl-CoA + H2O (R07951, EC 4.2.1.119)
* (3R,6Z,9Z,12Z,15Z,18Z)-3-Hydroxytetracosapentaenoyl-CoA + NAD+ <=> (6Z,9Z,12Z,15Z,18Z)-3-Oxotetracosapentaenoyl-CoA + NADH + H+ (R07952, EC 1.1.1.-)

[Pathways]
* Fatty acid metabolism (map01212)

[Modules]
* beta-Oxidation, peroxisome, VLCFA (M00861)

[Classification]
* Lipids > FA  Fatty acyls > FA07 Fatty esters > FA0705 Fatty acyl CoAs

[Cross-references]
* PubChem: 47205686
* ChEBI: 80482
* J-GLOBAL: J2.802.553J
